EC 5.2.1.1: maleate isomerase

Class: Isomerases (EC 5.-.-.-) > Cis-trans-isomerases (EC 5.2.-.-) > Cis-trans isomerases (EC 5.2.1.-)
Reaction catalysed:
- maleate = fumarate
Rhea reactions: maleate = fumarate (RHEA:13169)
Pathways recorded on its proteins:
- Cofactor degradation; nicotinate degradation (1)

Swiss-Prot proteins (4 in 4 organisms):
- Alcaligenes faecalis: maiA (O24766)
- Geobacillus stearothermophilus (Bacillus stearothermophilus): maiA (Q9WX57)
- Nocardia farcinica (strain IFM 10152): maiA (Q5YXQ1)
- Pseudomonas putida (strain ATCC 47054 / DSM 6125 / CFBP 8728 / NCIMB 11950 / KT2440): maiA (Q88FY4)
